purine deoxyribonucleosides salvage in Acinetobacter baylyi ADP1
Subsystem of OptFlux repository model iAbaylyiV4, a genome-scale metabolic model of Acinetobacter baylyi ADP1. It holds 1 reaction and 1 gene.
The model file names no subsystems; reactions are grouped by the subsystem or pathway that their identifiers have in BiGG, VMH, KEGG or MetaCyc, so a group may be only a fragment of its pathway.

1. dgmp kinase (GMKALT-RXN)
   dgmp + atp -> adp + dgdp  (cytosol)
   Genes: gmk